SOD2 (Homo sapiens): relations recorded in Recon X
The pairs below are inferred automatically from reactions and complexes. Any citations are for those, not for the pair itself.

SOD2 catalyses a step that follows the step catalysed by COX4I1 [PMID 9376114, 10869362, 12241082, 12649272]; COX4I2 [PMID 9376114, 10869362, 12241082, 12649272]; COX5A [PMID 9376114, 10869362, 12241082, 12649272]; COX5B [PMID 9376114, 10869362, 12241082, 12649272]; COX6A1 [PMID 9376114, 10869362, 12241082, 12649272]; COX6A2 [PMID 9376114, 10869362, 12241082, 12649272]; COX6B1 [PMID 9376114, 10869362, 12241082, 12649272]; COX6B2 [PMID 9376114, 10869362, 12241082, 12649272]; COX6C [PMID 9376114, 10869362, 12241082, 12649272]; COX7A1 [PMID 9376114, 10869362, 12241082, 12649272]; COX7A2 [PMID 9376114, 10869362, 12241082, 12649272]; COX7A2L [PMID 9376114, 10869362, 12241082, 12649272]; COX7B [PMID 9376114, 10869362, 12241082, 12649272]; COX7B2 [PMID 9376114, 10869362, 12241082, 12649272]; COX7C [PMID 9376114, 10869362, 12241082, 12649272]; COX8A [PMID 9376114, 10869362, 12241082, 12649272]; COX8C [PMID 9376114, 10869362, 12241082, 12649272].
SOD2 catalyses a step that precedes the step catalysed by BCKDHA [PMID 9376114, 9665099, 11013238, 12649272]; BCKDHB [PMID 9376114, 9665099, 11013238, 12649272]; CAT [PMID 1657986, 3755525, 9376114, 10334867, 10666617, 12649272 and 1 more]; DLD [PMID 9376114, 9665099, 11013238, 12649272]; GPX4 [PMID 9376114, 12427732, 12649272]; PRDX3 [PMID 1668270, 2071038, 7021796, 8663465, 9369223, 9376114 and 11 more].
SOD2 controls consumption of superoxide [PMID 1668270, 2071038, 7021796, 8663465, 9369223, 9376114 and 12 more].
SOD2 controls production of hydrogen peroxide [PMID 1668270, 2071038, 7021796, 8663465, 9369223, 9376114 and 15 more].